Pathway figure: Canonical TGFB signaling pathway and TGFB signaling targeting therapies
Paper: On-Target Anti-TGF-β Therapies Are Not Succeeding in Clinical Cancer Treatments: What Are Remaining Challenges?. Adilson Fonseca Teixeira, et al. Front Cell Dev Biol. 2020;8:605. PMC7360684, FIGURE 2
Possible Homo sapiens genes, matched automatically to the figure's text: 100187907, SMAD2, SMAD3, SMAD6, SMAD7, SMAD4, MYC

Caption: Canonical TGF-β signaling pathway and TGF-β signaling targeting therapies. After TGF-β mRNA translation (step I) and secretion, the large latent complex (LLC) composed of TGF-β, latency associated peptide (LAP), and latent TGF-β binding protein (LTBP) is deposited to the extracellular matrix (ECM). The interaction between LTBP and integrins increases TGF-β:LAP dissociation and TGF-β activation (step II). TGF-β binding to surface receptors (step III) is followed by TβRII-mediated TβRI transphosphorylation (step IV). The signaling is then transduced to cytosol by TβRI-induced phosphorylation of SMAD2 and 3 (step V), followed by their association with SMAD4, accumulation in the nucleus and regulation of target genes transcription. Anti-TGF-β therapies target critical steps in order to impair TGF-β signaling. Antisense oligonucleotides (ASOs) prevent the translation of TGF-β mRNA (step I). Anti-integrins prevent TGF-β activation (step II). Ligand traps avoid cytokine binding to its receptors (step III). TβRII and TβRI kinase inhibitors block type II-mediated type I receptor phosphorylation (step IV) and type I-mediated SMAD2 and 3 phosphorylation (step V), respectively.
